The Glutamate:Na+ Symporter (ESS) Family (TC 2.A.27)
====================================================

Transporter Classification Database family. Class 2: Electrochemical Potential-driven Transporters; subclass 2.A: Porters (uniporters, symporters, antiporters). Superfamily: CPA Superfamily. 10 transport systems.

2.A.27.1.1  Glutamate:Na+ symporter, GltS, of 401 aas and 12 TMSs. It transports L- and D-glutamate, α-methylglutamate and homocysteate. Swapping the order of the two halves (repeat units) does not decrease activity (Dobrowolski and Lolkema, 2010).
Example: GltS of E. coli (P0AER8) [Bacteria]
Substrates: glutamate(2-), D-glutamate(2-), L-glutamate(1-), L-homocysteinate
Protein: gltS (P0AER8) - Sodium/glutamate symporter - Escherichia coli (strain K12) - 10 TMS - Cell inner membrane / Multi-pass membrane protein
PMIDs: 2254324, 2017136, 7686882, 9278503, 16738553, 1544582, 15919996
Pfam: PF03616

2.A.27.1.2  Glutamate:Na+ symporterCyanobacteriaGltS of Synechocystis PCC6803
Substrates: sodium(1+), glutamate(2-)
Protein: P73275 - Glts aka SLR1145 - Synechocystis sp. (strain PCC 6803) - 12 TMS - Cell membrane / Multi-pass membrane protein
PMIDs: 8905231
Pfam: PF03616

2.A.27.1.3  Probable L-glutamate/N-acetylglutamate uptake porter, GltS. Involved in N-acetylglutamate catabolism as a carbon and nitrogen source (Johnson et al. 2008).
Example: GltS of Pseudomonas aereuginosa [Proteobacteria]
Substrates: L-glutamate(1-)
Protein: gltS (Q9HZ58) - Glutamate/sodium ion symporter, GltS - Pseudomonas aeruginosa (strain ATCC 15692 / PAO1 / 1C / PRS 101 / LMG 12228) - 11 TMS

2.A.27.1.4  Sodium/glutamate symporter, GltS, YbfA, JemA, of 401 aas and 12 TMSs. Note, the Na+:Glutamate symporter with TC# 2.A.27.1.1 is also called GltS. YbfA regulates the sensitivity of E. coli K12 to plantaricin BM-1 via the BasS/BasR two- component regulatory system (Chen et al. 2021).
Example: GltS of E. coli
Substrates: sodium(1+), glutamate(2-)
Protein: Q1A2K9 - Sodium/glutamate symporter - Escherichia coli - 11 TMS - Cell inner membrane / Multi-pass membrane protein

2.A.27.1.5  sodium:glutamate symporter of 476 aas and 12 TMSs, GltS. It has a Km for glutamate of 5 μM, but has low affinity for Na+. Glutamate uptake is inhibited by glu, gln, asp and asn (Boonburapong et al. 2012).
Example: GltS
Substrates: glutamate(2-)
Protein: K0J2V5 - Glutamate transporter - Aphanothece halophytica - 11 TMS

2.A.27.1.6  Na2+:glutamate symporter, GltS, of 401 aas and 12 TMSs in a 6 + 6 TMS arrangement, functioning with a periplasmic L-glutamate binding protein (Jaques et al. 2025). BP0403 binds L-glutamate with nanomolar affinity. Genome context analysis of BP0403 reveals no TRAP membrane component genes; instead, it co-localizes with translational coupling with gltS, encoding a Na+/glutamate symporter. In other bacteria, fused BP0403-GltS homologues, strongly suggesting that this constitutes a completely novel SBP-dependent secondary active transporter. Structural comparisons suggest GltS operates by an elevator-type mechanism, like TRAP transporters; the association of an SBP with this class of secondary transporter is a novel theme (Jaques et al. 2025).
Example: GltS with a periplasmic L-glutamate BP of Bordetella pertussis
Substrates: L-glutamate(1-)
Protein: Q7VSK9 - Sodium/glutamate symporter - Bordetella pertussis (strain Tohama I / ATCC BAA-589 / NCTC 13251) - 12 TMS - Cell inner membrane / Multi-pass membrane protein

2.A.27.1.7  Fused L-glutamate periplasmic binding protein (N-terminal (residues 1 - 306) followed by a 12 TMS integral membrane GltS transporter domain (residues 325 - 712). It is probably a heterotetramer (Jaques et al. 2025).
Example: Fused BP0403-like domain (N-terminal) - GltS (C-terminal) of Lachnoanerobaculum gingivalis
Substrates: L-glutamate(1-)
Protein: RRJ26787.1 - sodium/glutamate symporter - Lachnoanaerobaculum gingivalis - 10 TMS

2.A.27.1.8  Fused L-glutamate periplasmic binding protein (N-terminal (residues 1 - 306) followed by a 12 TMS integral membrane GltS transporter domain (residues 325 - 712). It is probably a heterotetramer (Jaques et al. 2025).
Example: Fused BP0403-like domain (N-terminal) - GltS of Lachnoanerobaculum saburreum
Substrates: L-glutamate(1-)
Protein: EIC97231.1 - sodium/glutamate symporter - Lachnoanaerobaculum saburreum F0468 - 11 TMS

2.A.27.2.1  Glutamate:sodium symporter, GltS (Boonburapong et al. 2012).
Example: GltS of Snyechococcus sp. ATCC27264 (Agmenellum guadruplicatum) [Cyanobacteria]
Substrates: sodium(1+), glutamate(2-)
Protein: B1XKD9 - Sodium/glutamate symport carrier protein - Synechococcus sp. (strain ATCC 27264 / PCC 7002 / PR-6) - 11 TMS

2.A.27.2.2  Archaeal GltS homologue
Example: GltS of Methanosarcina mazei [Archaea]
Substrates: sodium(1+), glutamate(2-)
Protein: M1QJN9 - Sodium/glutamate symporter - Methanosarcina mazei Tuc01 - 11 TMS